Ortholog: 4Fe-4S ferredoxin
KEGG ortholog K11260
Symbol: fwdG

Reactions catalysed
- Formylmethanofuran + 2 Oxidized ferredoxin + H2O <=> Methanofuran + 2 Reduced ferredoxin + CO2 + 2 H+ (R03015)
- Formylmethanofuran + H2O <=> Formate + Methanofuran (R08060)
- Formylmethanofuran + 2 Oxidized ferredoxin + H2O <=> Methanofuran + 2 Reduced ferredoxin + CO2 + 2 H+ (R11743)

Pathways
- Methane metabolism (map00680)
- Metabolic pathways (map01100)
- Microbial metabolism in diverse environments (map01120)
- Carbon metabolism (map01200)

Modules
- Methanogenesis, CO2 => methane (M00567)

Cross-references
- COG: COG1145
- GO: 0018493

References
- Hochheimer A et al. The tungsten formylmethanofuran dehydrogenase from Methanobacterium thermoautotrophicum contains sequence motifs characteristic for enzymes containing molybdopterin dinucleotide. Eur J Biochem 234:910-20 (1995) PMID:8575452
